MNXR165451: biotin--[propionyl-CoA-carboxylase (ATP-hydrolyzing)] ligase

Reaction: apo-[propionyl-CoA:carbon-dioxide ligase (ADP-forming)] + biotin + ATP = holo-[propionyl-CoA:carbon-dioxide ligase (ADP-forming)] + diphosphate + AMP
Not balanced or not checked.
EC numbers: 6.3.4.10 (biotin--[propionyl-CoA-carboxylase (ATP-hydrolyzing)] ligase)

The same reaction in each source database:
- Rhea 11204: apo-[propionyl-CoA:carbon-dioxide ligase (ADP-forming)] + biotin + ATP = holo-[propionyl-CoA:carbon-dioxide ligase (ADP-forming)] + AMP + diphosphate + H(+)
